Reaction: H2O + 2-Chloro-4-hydroxy-6-amino-1,3,5-triazine <-> HCl + 2,4-Dihydroxy-6-amino-1,3,5-triazine (SABIO-RK)
Pathways: Atrazine degradation; Microbial metabolism in diverse environments
KEGG Reaction: R06966